Igsf3, Tspan7 mouse PMID:27328461
GO-CAM causal activity model. Organism: Mus musculus.
Gene products: Igsf3, Tspan7

Activities:
1. activity of Igsf3 [PMID 27328461]
   occurs in: membrane [PMID 27328461]; cerebellum [PMID 27328461]; granule cell [PMID 27328461]
2. activity of Igsf3 [PMID 27328461]
   is causally upstream of or within cell morphogenesis involved in neuron differentiation [PMID 27328461]
3. activity of Igsf3 [PMID 27328461]
   occurs in: axon terminus [PMID 27328461]
4. activity of Igsf3 [PMID 27328461]
   is causally upstream of or within cerebellar granule cell differentiation [PMID 27328461]
5. activity of Igsf3 [PMID 27328461]
   is causally upstream of or within axonogenesis [PMID 27328461]
6. activity of Igsf3 [PMID 27328461]
   is causally upstream of or within collateral sprouting [PMID 27328461]
7. activity of Tspan7 [PMID 27328461]
   is causally upstream of or within collateral sprouting [PMID 27328461]
8. protein binding, enabled by Igsf3 [PMID 27328461]
9. protein binding, enabled by Tspan7 [PMID 27328461]